Candidate Homo sapiens genes, from OCR of the figure and alias matching: MSD, COMT, CAD

Caption: Mapping of (putative) Camelina sativa ref1 marker metabolites onto the phenylpropanoid pathway reveals contrasting REF1 activity in seeds and leaves. The scheme is based on phenylpropanoid biosynthesis as described for most Brassicaceae and features Camelina‐specific adaptations: Chlorogenic acid, the major product accumulating in Camelina leaves, is highlighted in green; sinapine, the major product accumulating in seeds, is highlighted in light brown. In contrast to Arabidopsis thaliana and Brassica napus, Camelina does not accumulate sinapoyl malate in seeds, leaves or germinating seedlings (as indicated by x). REF1 is a central enzyme in sinapine biosynthesis and oxidises coniferyl aldehyde to ferulate as well as sinapaldehyde to sinapate (in bold). CRISPR/Cas9‐mediated inactivation of all three REF1 homoeologues resulted in accumulation and depletion of marker metabolites. Marker metabolites were tentatively mapped within the pathway based on chemical identity and mutant‐based intensity pattern. Red and blue lettering and arrows indicate metabolite markers showing enrichment (red) or depletion (blue) in ref1 triple kos as compared to WTs. UNCs (unknown compounds) are boxed and placed in upper and lower left corners as inferred from their accumulation/depletion phenotype. Abbreviations of marker IDs indicate origin (tissue) and accumulation phenotype: MLD, marker leaf downregulated; MLU, marker leaf upregulated; MSD, marker seed downregulated; MSU, marker seed upregulated; UNCs, unknown compounds. (†) Proposed COMT mediated o‐methylation of caffeate to ferulate and 5‐OH ferulate to sinapate may account for residual sinapine levels in ref1 ko mutants. (‡) Postulated CCoAOMT mediated o‐methylation of 5‐OH feruloyl CoA to sinapoyl CoA may account for residual sinapine levels in Arabidopsis comt1 mutant (Do et al. 2007). Inset depicts the structure of chlorogenic acid (3‐O‐caffeoyl quinate), for which several isomers and biosynthetic routes have been described (Alcázar Magaña et al. 2021). 4CL, 4‐coumarate:CoA ligase, CSE, caffeoyl shikimate esterase; CAD, cinnamoyl alcohol dehydrogenase; CCoaOMT; CCR, cinnamoyl‐CoA reductase; COMT, caffeic acid/5‐hydroxy ferulic acid:o‐methyltranserase; F5H, ferulic acid 5‐hydroxylase; HCT, hydroxycinnamoyl‐CoA:shikimic acid/quinic acid hydroxycinnamoyl transferase; HQT, hydroxycinnamoyl‐CoA:quinic acid hydroxycinnamoyl transferase; PAL, L‐phenylalanine ammonia lyase; PTAL, bifunctional L‐phenylalanine/L‐tyrosine ammonia lyase; REF1, reduced epidermal fluorescence1; S, syringyl moiety; SAD, sinapyl alcohol dehydrogenase; SC, sinapoyl choline; SCE, sinapine esterase; SCT, sinapoyl glucose:choline sinapoyl transferase; SGT, UDP‐glucose:sinapate glucosyltransferase; SMT, sinapoyl glucose:malate o‐sinapoyl transferase
Paper: Reducing the Sinapine Levels of Camelina sativa Seeds Through Targeted Genome Editing of REF1
. Amélie A. Kelly, et al. Plant Biotechnol J. 2026 Mar;24(3). PMC12946524, F6
Pathway figure: Mapping of (putative) Camelina sativa ref1 marker metabolites onto the phenylpropanoid pathway reveals contrasting REF1 activity in seeds and leaves
